Pathway figure: Post-transcriptional regulation of the shikimate pathway and aromatic amino acid metabolism
Paper: The Biosynthetic Pathways for Shikimate and Aromatic Amino Acids in Arabidopsis thaliana. Vered Tzin, et al. Arabidopsis Book. 2010;8:e0132. PMC3244902, Figure 7
Text mining of the figure suggests these Homo sapiens genes: TYRP1, TYR

Caption: Post-transcriptional regulation of the shikimate pathway and aromatic amino acid metabolism. Key enzymes and metabolites are shown. Known allosteric regulation by compounds within the pathway is shown, activation with a green arrow, inhibition with a red line and bar, and putative allosteric inhibition with a dashed red line. DAHPS, 3-deoxy-d-arabino-heptulosonate-7-phosphate synthase; ASa, anthranilate synthase alpha subunit; CM, chorismate mutase; PDT, prephenate dehydratase ; ADT, arogenate dehydratase; TyrA, arogenate dehydrogenase.
